# ZNF626
Organism: Homo sapiens
Identifier: Q68DY1
Protein name: Zinc finger protein 626

Regulation collected from pathway and interaction resources:
- Signalling regulators without a cited paper, each activates ZNF626: DYRK1B, TESK2 [Wang]

Intercellular roles and location: intracellular